Pathway figure: FSH functions through the FSHR
Paper: Targeting the FSH/FSHR axis in ovarian cancer: advanced treatment using nanotechnology and immunotherapy. Fuqing Feng, et al. Front Endocrinol (Lausanne). 2024;15(NA). PMC11685086, F1
Text mining of the figure suggests these Homo sapiens genes: FSHR, VCAM1, UCP1, LDLR, HMGCR

Caption: FSH functions through the FSHR. In females, FSH plays a key role during ovarian folliculogenesis and antral follicle development and, in combination with luteinizing hormone (LH), stimulates preovulatory follicular growth (56–58). In males, FSH regulates the mitotic proliferation of Sertoli cells, supports their growth and maturation, and prompts the release of androgen-binding protein, which regulates the overall process of spermatogenesis (60). FSH acts on FSHRs on osteoclasts, stimulating NFκB, MEK/Erk, and AKT pathways, thus promoting osteoclast formation, function, and survival (63, 64). Functional FSHR is expressed on bone marrow very small embryonic-like stem cells (VSELs) and hematopoietic stem cells (HSCs) in adult mice (65). PKA further phosphorylates a large number of cytokines and regulates cAMP-response element binding protein (CREB) transcription in the nucleus to control the expression of downstream effector genes, such as UPC1, aromatase, and inhibin-A (66). FSH interacts with FSHRs in HepG2 cells, reducing LDLR levels (67). Mature SREBP2 increases liver cholesterol synthesis by promoting transcription and expression of the cholesterol synthesizing and rate-limiting enzyme 3-hydroxy-3-methylglutaryl coenzyme A reductase (HMGCR) (68). The interaction of FSH with FSHR on monocytes has been shown to upregulate RANK expression and promote monocytic infiltration of atherosclerotic plaques (69). FSH may act by stimulating new vessel formation via FSHR present on vascular endothelial cells (70). FSH may elevate the production of cytokines, namely IL-6 and TNFα, from macrophages to cause low-grade inflammation, atherosclerosis development, and insulin resistance (71). FSH promotes the development of atherosclerosis by increasing VCAM-1 protein expression via activating the PI3K/Akt/NF-κB pathway (72)
